Ortholog: C-X-C motif chemokine 9
KEGG ortholog K05416
Symbol: CXCL9

Pathways:
Cytokine-cytokine receptor interaction (map04060)
Viral protein interaction with cytokine and cytokine receptor (map04061)
Chemokine signaling pathway (map04062)
Toll-like receptor signaling pathway (map04620)

Functional classification:
KEGG Orthology (KO) > Brite Hierarchies > Protein families: signaling and cellular processes > Cytokines and neuropeptides
Cytokines and neuropeptides > Cytokines > Chemokines

Genes in model organisms:
Homo sapiens (human): CXCL9
Mus musculus (house mouse): Cxcl9
Rattus norvegicus (rat): Cxcl9
Danio rerio (zebrafish): cxcl-c13b

References:
Farber JM. HuMig: a new human member of the chemokine family of cytokines. Biochem Biophys Res Commun 192:223-30 (1993) PMID:8476424
